Published model iPP668: Glutathione metabolism
Organism: an organism that the file does not name
2 reactions.
The model file names no subsystems; reactions are grouped by the subsystem or pathway that their identifiers have in BiGG, VMH, KEGG or MetaCyc, so a group may be only a fragment of its pathway.

1. GTHP
   2 gthrd + h2o2 ⇌ gthox + 2 h2o  (cytoplasm)

2. Glutathione peroxidase  mitochondria (GTHPm), EC 1.11.1.9
   2 gthrd + h2o2 ⇌ gthox + 2 h2o  (mitochondria)